Type: small molecule
Organism: Homo sapiens

Curated causal relations that act on it:
1. PTPMT1 (Phosphatidylglycerophosphatase and protein-tyrosine phosphatase 1) up-regulates [this small molecule] by chemical modification.
  Evidence (PMID 21641550; Mus musculus): PGP is an essential intermediate in the biosynthetic pathway of cardiolipin, a mitochondrial-specific phospholipid regulating the membrane integrity and activities of the organelle. We further demonstrate that PTPMT1 specifically dephosphorylates PGP in vitro. Loss of PTPMT1 leads to dramatic diminution of cardiolipin, which can be partially reversed by the expression of catalytic active PTPMT1. Our study identifies PTPMT1 as the mammalian PGP phosphatase and points to its role as a regulator of cardiolipin biosynthesis.
2. 1-(3-sn-phosphatidyl)-sn-glycerol 3-phosphate(3-) (small molecule) up-regulates the quantity of [this small molecule] as its precursor.
  Evidence (PMID 21641550; Mus musculus): PGP is an essential intermediate in the biosynthetic pathway of cardiolipin, a mitochondrial-specific phospholipid regulating the membrane integrity and activities of the organelle. We further demonstrate that PTPMT1 specifically dephosphorylates PGP in vitro. Loss of PTPMT1 leads to dramatic diminution of cardiolipin, which can be partially reversed by the expression of catalytic active PTPMT1. Our study identifies PTPMT1 as the mammalian PGP phosphatase and points to its role as a regulator of cardiolipin biosynthesis.

Regulated entity: phosphatidylglycerol(1-)
Identifier: CHEBI:60523